(O16 antigen)x4 core oligosaccharide lipid A (cpd15518) in ModelSEED biochemistry

formula C298H502N6O189P4, charge -10, mass 7679.0; SMILES CCCCCCCCCCCCCC(=O)O[C@H](CCCCCCCCCCC)CC(=O)O[C@@H]1[C@@H](NC(=O)C[C@@H](CCCCCCCCCCC)OC(=O)CCCCCCCCCCC)[C@H](OC[C@H]2O[C@H](OP(=O)([O-])[O-])[C@H](NC(=O)C[C@H](O)CCCCCCCCCCC)[C@@H](OC(=O)C[C@H](O)CCCCCCCCCCC)[C@@H]2O)O[C@H](CO[C@]2(C(=O)[O-])C[C@@H](O[C@]3(C(=O)[O-])C[C@@H](O)[C@@H](O)[C@@H]([C@H](O)CO)O3)[C@@H](O[C@H]3O[C@H]([C@@H](O)CO)[C@@H](OP(=O)([O-])[O-])[C@H](O[C@@H]4O[C@H]([C@H](O)CO[C@H]5O[C@H]([C@@H](O)CO)[C@@H](O)[C@H](O)[C@@H]5O)[C@@H](OP(=O)([O-])[O-])[C@H](O[C@H]5O[C@H](CO[C@H]6O[C@H](CO)[C@H](O)[C@H](O)[C@H]6O)[C@@H](O)[C@H](O[C@H]6O[C@H](CO)[C@@H](O)[C@H](O)[C@H]6O[C@H]6O[C@H](CO[C@H]7OC([C@@H](O)CO[C@H]8O[C@@H](CO[C@@H]9O[C@@H](CO)[C@H](O)[C@@H](O)[C@@H]9O)[C@H](O)[C@@H](O[C@H]9O[C@H](C)[C@@H](O)[C@H](O[C@@H]%10O[C@@H](CO[C@H]%11O[C@H]([C@@H](O)CO)[C@@H](O)[C@@H]%11O[C@@H]%11O[C@@H](CO[C@@H]%12O[C@@H](CO)[C@H](O)[C@@H](O)[C@@H]%12O)[C@H](O)[C@@H](O[C@H]%12O[C@H](C)[C@@H](O)[C@H](O[C@@H]%13O[C@@H](CO[C@H]%14O[C@H]([C@@H](O)CO)[C@@H](O)[C@@H]%14O[C@@H]%14O[C@@H](CO[C@@H]%15O[C@@H](CO)[C@H](O)[C@@H](O)[C@@H]%15O)[C@H](O)[C@@H](O[C@H]%15O[C@H](C)[C@@H](O)[C@H](O[C@@H]%16O[C@@H](CO[C@H]%17O[C@H]([C@@H](O)CO)[C@@H](O)[C@@H]%17O[C@@H]%17O[C@@H](CO[C@@H]%18O[C@@H](CO)[C@H](O)[C@@H](O)[C@@H]%18O)[C@H](O)[C@@H](O[C@H]%18O[C@H](C)[C@@H](O)[C@H](O[C@@H]%19O[C@@H](CO[C@H]%20O[C@H]([C@@H](O)CO)[C@@H](O)[C@@H]%20O)[C@H](O)[C@@H](O)[C@@H]%19O)[C@@H]%18OC(C)=O)[C@@H]%17NC(C)=O)[C@H](O)[C@@H](O)[C@@H]%16O)[C@@H]%15OC(C)=O)[C@@H]%14NC(C)=O)[C@H](O)[C@@H](O)[C@@H]%13O)[C@@H]%12OC(C)=O)[C@@H]%11NC(C)=O)[C@H](O)[C@@H](O)[C@@H]%10O)[C@@H]9OC(C)=O)[C@@H]8NC(C)=O)[C@@H](O)[C@H](O)[C@@H]7O)[C@H](O)[C@H](O)[C@H]6O)[C@H]5O)[C@@H]4O)[C@@H]3O)[C@@H]([C@H](O)CO)O2)[C@H]1OP(=O)([O-])[O-]; InChIKey VQHTZKNFCMWDCM-KGSGWLJYSA-D

Synonyms: (E. coli O16 antigen)4-core oligosaccharide-lipid A

MetaCyc CPD0-2249; BiGG o16a4colipa

Formed in:
- (O16 antigen)x4 core oligosaccharide lipid A [outside] <=> (O16 antigen)x4 core oligosaccharide lipid A [inside] (rxn09020)
- core oligosaccharide lipid A + (O16 antigen)x4 undecaprenyl diphosphate <=> Bactoprenyl diphosphate + (O16 antigen)x4 core oligosaccharide lipid A (rxn09021)